sppl3 (ZFIN:ZDB-GENE-050913-71)
GO-CAM causal activity model. Organism: Danio rerio.

Annotated activities:
- sppl3 acts causally upstream of or within regulation of neuron apoptotic process [mutant phenotype: PMID 15998642]